Reactions with no subsystem in an organism that the file does not name
Subsystem of OptFlux repository model iFF708, a genome-scale metabolic model of an organism that the file does not name. It holds 3 reactions.

reaction | equation | compartment | EC | gene rule | PMID
YGL205W, YKR009C, YIL160C | YKR009C + YIL160C + YGL205W => YGL205W:YKR009C:YIL160C | cytosol | - | - | -
YKL192C, YER061C, YOR221C, YKL055C | YKL192C + YKL055C + YOR221C + YER061C => YKL192C:YER061C:YOR221C:YKL055C | cytosol | - | - | -
YGR037C, YNR016C, YKL182W, YPL231W | YPL231W + YGR037C + YKL182W + YNR016C => YGR037C:YNR016C:YKL182W:YPL231W | cytosol | - | - | -